Curated chemical-gene interactions, Comparative Toxicogenomics Database
Organism: Bos taurus

The compound results in increased expression of mRNA:
- CAV1 (PMID 23426970)

The compound results in increased expression of protein:
- CAV1 (PMID 23426970)

Interactions in context:
- AGT protein results in increased secretion of the compound (PMID 12088862)
- Mifepristone inhibits the reaction [the compound results in increased expression of CAV1 mRNA] (PMID 23426970)
- Spironolactone inhibits the reaction [the compound results in increased expression of CAV1 mRNA] (PMID 23426970)

Compound: Aldosterone (MeSH D000450)
